Kinetic measurements of one enzymatic reaction
Escherichia coli: glutamate---cysteine ligase (EC 6.3.2.2), gshA (P0A6X0), gshA (Q8X900), gshA (P0A6W9). Source: Escherichia coli gamma-Glutamylcysteine Synthetase (PMID 11675389).
  forward direction; cofactor Mg2+; recombinant; pH 8.2, 37 °C; concentration(ATP) 0.01 M, Vmax 24.44 ± 3.056 mol s^-1 g^-1, Km(L-Threonine) 0.0739 ± 0.0088 M, concentration(Mg2+) 0.025 M, concentration(L-Glutamate) 0.025 M
Escherichia coli: glutamate---cysteine ligase (EC 6.3.2.2), gshA (Q8X900), gshA (P0A6W9), gshA (P0A6X0). Source: Escherichia coli gamma-Glutamylcysteine Synthetase (PMID 11675389).
  forward direction; cofactor Mn2+; recombinant; pH 8.2, 37 °C; concentration(L-Glutamate) 0.025 M, Km(L-Threonine) 0.114 ± 0.01 M, Vmax 25.56 ± 1.389 mol s^-1 g^-1, concentration(Mn2+) 0.01 M, concentration(ATP) 0.01 M

Reaction: ATP + L-Glutamate + L-Threonine <-> ADP + Phosphate + L-gamma-Glutamyl-L-threonine (SABIO-RK)